Pathway figure: A model for regulation of forgetting of olfactory adaptation to diacetyl
Paper: Multiple Signaling Pathways Coordinately Regulate Forgetting of Olfactory Adaptation through Control of Sensory Responses in Caenorhabditis elegans. Tomohiro Kitazono, et al. J Neurosci. 2017 Oct 18;37(42):10240-10251. PMC6596540, F7
Possible Caenorhabditis elegans genes, matched automatically to the figure's text: tir-1, jnk-1, scd-2, maco-1

Caption: A model for regulation of forgetting of olfactory adaptation to diacetyl. The genetic epistasis analyses in this study showed that MACO-1 and SCD-2 regulate forgetting of olfactory adaptation to diacetyl downstream of the TIR-1/JNK-1 pathway, and calcium imaging analyses suggested that MACO-1 might be involved in two distinct manners upstream of neural secretion of AWA and downstream of AWA sensation, and that SCD-2 functions for forgetting in AWA sensory neurons.
